lipoate salvage I

Organism: Bacillus subtilis 168
Source: BsubCyc 2.6

Steps:
1. H+ + (R)-lipoate + ATP => diphosphate + lipoyl-adenylate (EC 2.7.7.63; RXN-8654)
   enzyme: lipoate-protein ligase, encoded by lplJ (BSU10250); evidence: experimental, PMID 21338420
2. lipoyl-adenylate + a [lipoyl-carrier protein] => a [lipoyl-carrier protein]-N6-[(R)-lipoyl]-L-lysine + AMP + 2 H+ (EC 2.7.7.63; RXN-8655)
   enzyme: lipoate-protein ligase, encoded by lplJ (BSU10250); evidence: experimental, PMID 21338420

Genes (1): lplJ

Identifier: PWY0-522
Pathway class: Lipoate Biosynthesis and Salvage
Evidence: computational, experimental
References: PMID 21338420
